SAMP-C-Terminal-adenylate (cpd36380) in ModelSEED biochemistry

formula C12H16N6O8PR, charge 0; SMILES *[NH2+]CC(=O)OP(=O)([O-])OC[C@H]1O[C@@H](n2cnc3c(N)ncnc32)[C@H](O)[C@@H]1O

Synonyms: a C-terminal [ubiquitin]-glycine adenylate; a [ubiquitin] C-terminal glycine adenylate; a carboxyadenylated [SAMP] C-terminal glycine

MetaCyc SAMP-C-Terminal-adenylate, Ubiquitin-C-Terminal-Glycine-AMP

Formed in:
- ATP + H+ + N-Alkylglycine <=> PPi + SAMP-C-Terminal-adenylate (rxn46225, EC 2.7.7.100)
Consumed in:
- L-Cysteine-Desulfurases + SAMP-C-Terminal-adenylate <=> AMP + H+ + S-SAMP-SAP-E1-L-cysteine (rxn44545)
- C15812 + Donor-H2 + SAMP-C-Terminal-adenylate <=> AMP + H+ + Acceptor + PROT-CYS + SAMP-C-Terminal-thiol (rxn46477)
- L-Cysteine-Desulfurases + SAMP-C-Terminal-adenylate <=> AMP + H+ + S-ubiquitinyl-UAP-E1-L-cysteine (rxn58019)